A biochemical reaction

Equation
(S)-3-Hydroxyoctanoyl-CoA + NAD+ <=> 3-Oxooctanoyl-CoA + NADH + H+

Compounds
* NAD+ (C00003, C21H28N7O14P2)
* NADH (C00004, C21H29N7O14P2)
* H+ (C00080, H)
* (S)-3-Hydroxyoctanoyl-CoA (C05266, C29H50N7O18P3S)
* 3-Oxooctanoyl-CoA (C05267, C29H48N7O18P3S)

Substrate-product pairs
* NAD+ / NADH (RC00001)
* (S)-3-Hydroxyoctanoyl-CoA / 3-Oxooctanoyl-CoA (RC00029)

Pathways
* Fatty acid elongation (map00062)
* Fatty acid degradation (map00071)
* Metabolic pathways (map01100)
* Fatty acid metabolism (map01212)

Modules
* Fatty acid elongation in mitochondria (M00085)
* beta-Oxidation (M00087)

The reaction described above: (S)-hydroxyoctanoyl-CoA:NAD+ oxidoreductase
KEGG reaction R04745

Enzymes
* long-chain-3-hydroxyacyl-CoA dehydrogenase (EC 1.1.1.211)
* 3-hydroxyacyl-CoA dehydrogenase (EC 1.1.1.35)

Orthologs
* 3-hydroxyacyl-CoA dehydrogenase (HADH, K00022): human HADH
* 3-hydroxyacyl-CoA dehydrogenase / enoyl-CoA hydratase / 3-hydroxybutyryl-CoA epimerase (fadJ, K01782): E. coli fadJ
* 3-hydroxyacyl-CoA dehydrogenase / enoyl-CoA hydratase / 3-hydroxybutyryl-CoA epimerase / enoyl-CoA isomerase (fadB, K01825): E. coli fadB
* enoyl-CoA hydratase / 3-hydroxyacyl-CoA dehydrogenase / 3,2-trans-enoyl-CoA isomerase (EHHADH, K07514): human EHHADH
* enoyl-CoA hydratase / long-chain 3-hydroxyacyl-CoA dehydrogenase (HADHA, K07515): human HADHA
* 3-hydroxyacyl-CoA dehydrogenase (fadN, K07516)
* enoyl-CoA hydratase/3-hydroxyacyl-CoA dehydrogenase (MFP2, K10527): Arabidopsis MFP2, AIM1

Cross-references
* RHEA: 31198
